conserved hypothetical protein (PA0485); also called rarD

Organism: Pseudomonas aeruginosa PAO1
Location: Cytoplasmic Membrane
General function: transport
Specific function: transporter activity

Gene Ontology:
Component: integral component of plasma membrane; membrane
Function: transporter activity
Process: transport